SynGO synapse annotation of Ank3
GO-CAM causal activity model. Organism: Rattus norvegicus.
Rationale: Figure 2, S2: high resolution imaging shows ANK3 (ankyrin-G) is localized to postsynapses, at both spine head and neck, in primary cultures of rat cortical neurons. Quantification of overlap between ANK3~Bassoon is similar to ANK3~PSD95 (Fig. S2G). Authors observed; "To confirm presence of ankyrin-G at synapses, we immunostained for ankyrin-G and either the presynaptic marker bassoon (Figure 2C) or postsynaptic scaffold PSD95 (Figure 2D); both markers exhibited substantial colocalization with ankyrin-G (Figure S2D)" Figure 4: the 190kDa short form of ANK3 is localized to spines. "Quantification of the fluorescence intensity of both isoforms in spines revealed 60% less spine localization of GFPAnkG270 compared with GFPAnkG190 and a reduced spine:shaft ratio (***p < 0.0002; Figures 4E and S4B), suggesting that the 190 kDa isoform is localized at synaptic sites in cortical neurons" Figure 8: ANK3 (ankyrin-G) has greater association with both the cell membrane and cytoskeleton following a learning task in mice.. Experimental description: Supplemental M&M: "Dissociated cultures of primary cortical neurons were prepared from E18 Sprague-Dawley rat embryos." antibodies: Ankyrin-G mAb (Neuromab) Ankyrin-G pAb (Santa Cruz) Ankyrin-G pAb (from V. Bennett) "GFP-Ankyrin-G-190 and RFP-Ankyrin-G-270 were purchased from Addgene (#31059, #42566). RNAi constructs were purchased from Origene, in the pGFP-V-RS vector with a turboGFP element to enable identification of transfected cells. The target sequence used was GGCAGAACGAGACGCCAAGTGGAAGCCTA"
Gene products: Ank3

Annotated activities:
1. activity of Ank3 [cell-based assay, confocal microscopy, immunodetection assay, over expression analysis, super-resolution microscopy: PMID 25374361]
   occurs in: postsynapse (part of glutamatergic synapse (part of cerebral cortex)) [PMID 25374361]